Pathway figure: Inhibitory effect of PUFAs on ChREBP activation and translocation
Paper: Polyunsaturated fatty acids suppress glycolytic and lipogenic genes  through the inhibition of ChREBP  nuclear protein translocation. Renaud Dentin, et al. J Clin Invest. 2005 Oct 1;115(10):2843-2854. PMC1224299, F9

Caption: Inhibitory effect of PUFAs on ChREBP activation and translocation. Under basal conditions of low glucose and insulin concentrations, ChREBP is phosphorylated and localized in the cytosol of hepatocytes. Its nuclear translocation is rapidly induced under high glucose and insulin concentrations. The nuclear translocation of ChREBP is controlled by a mechanism of dephosphorylation and phosphorylation. While the dephosphorylation of serine residue 196 (Ser196) allows ChREBP translocation into the nucleus, the dephosphorylation of threonine residue 666 (Thr666) alleviates DNA-binding inhibition. Protein phosphatase 2A (PP2A), selectively activated by X5P, is believed to be responsible for both cytosolic and nuclear dephosphorylation of ChREBP. Then ChREBP binds its response element (ChoRE) to activate glycolytic and lipogenic gene expression. In the presence of PUFAs, ChREBP is retained in the cytosol through the specific inhibition of GK and G6PDH activities, key enzymes of glycolysis and of the pentose phosphate pathway, respectively.
